EC 2.1.1.103: phosphoethanolamine N-methyltransferase (BRENDA) (part 3 of 3)
Reaction: S-adenosyl-L-methionine + Ethanolamine phosphate = S-adenosyl-L-homocysteine + N-methylethanolamine phosphate

Protein in Zea mays: PEAMT1 (Q5SDQ0) (gene ZmPEAMT1; cv. Qi319, gene ZmPEAMT1) [Wu 2007]
Natural substrates and products in Zea mays: S-adenosyl-L-methionine + phosphoethanolamine -> S-adenosyl-L-homocysteine + methylethanolamine phosphate (ZmPEAMT1 maybe involved in maize root development and stress resistance) [Wu 2007]
Substrates and products in Zea mays: S-adenosyl-L-methionine + phosphoethanolamine -> S-adenosyl-L-homocysteine + methylethanolamine phosphate [Wu 2007]
Cofactors in Zea mays: S-adenosyl-L-methionine [Wu 2007]
Source tissue in Zea mays: leaf [Wu 2007]; root [Wu 2007]; stem [Wu 2007]
Variants in Zea mays: overexpression of ZmPEAMT1 enhances the salt tolerance, root length, and silique number in transgenic Arabidopsis thaliana plants, phenotypes, overview [Wu 2007]
Cloning in Zea mays: gene ZmPEAMT1, DNA and amino acid sequence determination and analysis, sequence comparisons and phylogenetic tree, expression and promoter analysis: the upstream promoter sequence of ZmPEAMT1 contains four kinds of putative cis-acting regulatory elements, including stress-responsive elements, phytohormone-responsive elements, pollen developmental special activation elements, and light-induced signal transduction elements, overview, overexpression in transgenic Arabidopsis thaliana plants [Wu 2007]
Names used in Zea mays: PEAMT1 [Wu 2007]; phosphoethanolamine N-methyltransferase [Wu 2007]

Protein in Lemna aequinoctialis: duck weed [Datko 1988]
Natural substrates and products in Lemna aequinoctialis: S-adenosyl-L-methionine + ethanolamine phosphate -> S-adenosyl-L-homocysteine + N-methylethanolamine phosphate (involved in synthesis of phosphocholine and phosphatidylcholine) [Datko 1988]
Substrates and products in Lemna aequinoctialis: no activity with ethanolamine, methylethanolamine and dimethylethanolamine [Datko 1988]; S-adenosyl-L-methionine + 2-(methylamino)ethyl phosphate -> S-adenosyl-L-homocysteine + 2-(dimethylamino)ethyl phosphate [Datko 1988]; S-adenosyl-L-methionine + ethanolamine phosphate -> S-adenosyl-L-homocysteine + N-methylethanolamine phosphate [Datko 1988]; S-adenosyl-L-methionine + phosphodimethylethanolamine -> S-adenosyl-L-homocysteine + phosphocholine [Datko 1988]
Activators (+) in Lemna aequinoctialis: EDTA (removal of EDTA leads to 60% loss of activity) [Datko 1988]; glutathione (removal of glutathione leads to almost complete loss of activity) [Datko 1988]
pH optimum in Lemna aequinoctialis: 7.8 [Datko 1988]
pH range in Lemna aequinoctialis: 6.8-8.3 [Datko 1988]

Protein in Rattus norvegicus Sprague-Dawley: Sprague-Dawley [Andriamampandry 1990, Andriamampandry 1992]
Natural substrates and products in Rattus norvegicus Sprague-Dawley: S-adenosyl-L-methionine + ethanolamine phosphate -> S-adenosyl-L-homocysteine + N-methylethanolamine phosphate (involved in synthesis of phosphocholine and phosphatidylcholine) [Andriamampandry 1990, Andriamampandry 1992]; S-adenosyl-L-methionine + ethanolamine phosphate -> S-adenosyl-L-homocysteine + N-methylethanolamine phosphate (involved in production of free choline) [Andriamampandry 1990]
Substrates and products in Rattus norvegicus Sprague-Dawley: S-adenosyl-L-methionine + 2-(methylamino)ethyl phosphate -> S-adenosyl-L-homocysteine + 2-(dimethylamino)ethyl phosphate [Andriamampandry 1990, Andriamampandry 1992]; S-adenosyl-L-methionine + ethanolamine phosphate -> S-adenosyl-L-homocysteine + N-methylethanolamine phosphate [Andriamampandry 1990, Andriamampandry 1992]; S-adenosyl-L-methionine + phosphodimethylethanolamine -> S-adenosyl-L-homocysteine + phosphocholine [Andriamampandry 1990]; no activity with phosphodimethylethanolamine [Andriamampandry 1992]; S-adenosyl-L-methionine + phosphodimethylethanolamine -> S-adenosyl-L-homocysteine + phosphocholine (reaction not catalyzed by phosphoethanolamine N-methyltransferase but by another enzyme) [Andriamampandry 1992]

Protein in Lonicera japonica: studied in [Yuan 2015]
Natural substrates and products in Lonicera japonica: S-adenosyl-L-methionine + ethanolamine phosphate -> S-adenosyl-L-homocysteine + N-methylethanolamine phosphate [Yuan 2015]
Function in Lonicera japonica: malfunction (inhibition of enzyme biosynthesis leads to necrotic lesions in leaves, multiple inflorescences, sterility in the flower, and early flowering in short day conditions) [Yuan 2015]; metabolism (the enzyme has a central role in phosphatidylcholine biosynthesis via the methylation pathway and plays a role in cell division and inflorescence meristem) [Yuan 2015]
Source tissue in Lonicera japonica: flower bud [Yuan 2015]
Names used in Lonicera japonica: PEAMT [Yuan 2015]; phosphoethanolamine methyltransferase [Yuan 2015]

Protein in Nicotiana tabacum: studied in [McNeil 2001]
Natural substrates and products in Nicotiana tabacum: S-adenosyl-L-methionine + ethanolamine phosphate -> S-adenosyl-L-homocysteine + N-methylethanolamine phosphate (involved in synthesis of phosphocholine and phosphatidylcholine) [McNeil 2001]
Substrates and products in Nicotiana tabacum: S-adenosyl-L-methionine + 2-(methylamino)ethyl phosphate -> S-adenosyl-L-homocysteine + 2-(dimethylamino)ethyl phosphate [McNeil 2001]; S-adenosyl-L-methionine + ethanolamine phosphate -> S-adenosyl-L-homocysteine + N-methylethanolamine phosphate [McNeil 2001]; S-adenosyl-L-methionine + phosphodimethylethanolamine -> S-adenosyl-L-homocysteine + phosphocholine [McNeil 2001]
Cloning in Nicotiana tabacum: tobacco transformed with spinach cDNA [McNeil 2001]

Protein in Daucus carota: carrot [Datko 1988]
Natural substrates and products in Daucus carota: S-adenosyl-L-methionine + ethanolamine phosphate -> S-adenosyl-L-homocysteine + N-methylethanolamine phosphate (involved in synthesis of phosphocholine and phosphatidylcholine) [Datko 1988]
Substrates and products in Daucus carota: S-adenosyl-L-methionine + 2-(methylamino)ethyl phosphate -> S-adenosyl-L-homocysteine + 2-(dimethylamino)ethyl phosphate [Datko 1988]; S-adenosyl-L-methionine + ethanolamine phosphate -> S-adenosyl-L-homocysteine + N-methylethanolamine phosphate [Datko 1988]; S-adenosyl-L-methionine + phosphodimethylethanolamine -> S-adenosyl-L-homocysteine + phosphocholine [Datko 1988]

Protein in Amaranthus caudatus / Beta vulgaris / Limonium perezii: highest activity after prolonged light period [Lorenzin 2001]
Natural substrates and products in Amaranthus caudatus / Beta vulgaris / Limonium perezii: S-adenosyl-L-methionine + ethanolamine phosphate -> S-adenosyl-L-homocysteine + N-methylethanolamine phosphate (involved in synthesis of phosphocholine and phosphatidylcholine) [Lorenzin 2001]
Substrates and products in Amaranthus caudatus / Beta vulgaris / Limonium perezii: S-adenosyl-L-methionine + 2-(methylamino)ethyl phosphate -> S-adenosyl-L-homocysteine + 2-(dimethylamino)ethyl phosphate [Lorenzin 2001]; S-adenosyl-L-methionine + ethanolamine phosphate -> S-adenosyl-L-homocysteine + N-methylethanolamine phosphate [Lorenzin 2001]; S-adenosyl-L-methionine + phosphodimethylethanolamine -> S-adenosyl-L-homocysteine + phosphocholine [Lorenzin 2001]

Protein in Gossypium hirsutum: studied in [Lorenzin 2001]
Natural substrates and products in Gossypium hirsutum: S-adenosyl-L-methionine + ethanolamine phosphate -> S-adenosyl-L-homocysteine + N-methylethanolamine phosphate (involved in synthesis of phosphocholine and phosphatidylcholine) [Lorenzin 2001]
Substrates and products in Gossypium hirsutum: S-adenosyl-L-methionine + 2-(methylamino)ethyl phosphate -> S-adenosyl-L-homocysteine + 2-(dimethylamino)ethyl phosphate [Lorenzin 2001]; S-adenosyl-L-methionine + ethanolamine phosphate -> S-adenosyl-L-homocysteine + N-methylethanolamine phosphate [Lorenzin 2001]; S-adenosyl-L-methionine + phosphodimethylethanolamine -> S-adenosyl-L-homocysteine + phosphocholine [Lorenzin 2001]

Protein in Atriplex nummularia: studied in [Tabuchi 2005]
Natural substrates and products in Atriplex nummularia: the transcript levels of S-adenosyl-L-methionine synthetase are coregulated with those of phosphoethanolamine N-methyltransferase and choline monooxygenase to supply S-adenosyl-L-methionine for betaine synthesis in the leaves [Tabuchi 2005]
Source tissue in Atriplex nummularia: leaf [Tabuchi 2005]
Names used in Atriplex nummularia: PEAMT [Tabuchi 2005]; phosphoethanolamine N-methyltransferase [Tabuchi 2005]

Protein in Chlamydomonas applanata NIES-2202: A0A1W7HP20 [Hirashima 2017]
Substrates and products in Chlamydomonas applanata NIES-2202: no substrate: phosphomonomethylethanolamine [Hirashima 2017]; the enzyme shows no methyltransferase activity with phosphomonomethylethanolamine [Hirashima 2017]; S-adenosyl-L-methionine + ethanolamine phosphate -> S-adenosyl-L-homocysteine + N-methylethanolamine phosphate [Hirashima 2017]; S-adenosyl-L-methionine + phosphoethanolamine -> S-adenosyl-L-homocysteine + N-methylethanolamine phosphate [Hirashima 2017]

Protein in Chlamydomonas asymmetrica NIES-2207: A0A125SQH6 [Hirashima 2017]
Substrates and products in Chlamydomonas asymmetrica NIES-2207: no substrate: phosphomonomethylethanolamine [Hirashima 2017]; the enzyme shows no methyltransferase activity with phosphomonomethylethanolamine [Hirashima 2017]; S-adenosyl-L-methionine + ethanolamine phosphate -> S-adenosyl-L-homocysteine + N-methylethanolamine phosphate [Hirashima 2017]; S-adenosyl-L-methionine + phosphoethanolamine -> S-adenosyl-L-homocysteine + N-methylethanolamine phosphate [Hirashima 2017]

Protein in Glycine max: soybean [Datko 1988, Lorenzin 2001]
Natural substrates and products in Glycine max: S-adenosyl-L-methionine + ethanolamine phosphate -> S-adenosyl-L-homocysteine + N-methylethanolamine phosphate (involved in synthesis of phosphocholine and phosphatidylcholine) [Datko 1988, Lorenzin 2001]
Substrates and products in Glycine max: no activity with phosphomethylethanolamine and phosphodimethylethanolamine [Datko 1988, Lorenzin 2001]; S-adenosyl-L-methionine + ethanolamine phosphate -> S-adenosyl-L-homocysteine + N-methylethanolamine phosphate [Datko 1988, Lorenzin 2001]

Protein in Pisum sativum: studied in [Lorenzin 2001]
Natural substrates and products in Pisum sativum: S-adenosyl-L-methionine + ethanolamine phosphate -> S-adenosyl-L-homocysteine + N-methylethanolamine phosphate (involved in synthesis of phosphocholine and phosphatidylcholine) [Lorenzin 2001]
Substrates and products in Pisum sativum: no activity with phosphomethylethanolamine and phosphodimethylethanolamine [Lorenzin 2001]; S-adenosyl-L-methionine + ethanolamine phosphate -> S-adenosyl-L-homocysteine + N-methylethanolamine phosphate [Lorenzin 2001]

Protein in Arabidopsis sp.: studied in [Tabuchi 2006]
Cloning in Arabidopsis sp.: generation of trangenic Arabidopsis calli that express a chimeric gene construct by fusing the 5'-UTR of the Arabidopsis PEAMT gene (AtNMT1) upstream of the beta-glucuronidase gene [Tabuchi 2006]
Names used in Arabidopsis sp.: AtNMT1 [Tabuchi 2006]; PEAMT [Tabuchi 2006]

Protein in Suaeda liaotungensis: A0N067 [Li 2016]
Expression in Suaeda liaotungensis: up-regulated (expression is significantly upregulated in all leaf, stem and root tissues after treatment with 200 mmol NaCl per l for 12 and 24 h) [Li 2016]
Source tissue in Suaeda liaotungensis: leaf (highest expression level) [Li 2016]

Protein in Plasmodium vivax Salvador I: A5K867 [Krause 2018]

References:
[Datko 1988] Datko, A.H.; Mudd, H.S. Enzymes of phosphatidylcholine synthesis in lemna, soybean, and carrot (1988), Plant Physiol., 88, 1338-1348.
[Andriamampandry 1990] Andriamampandry, C.; Massarelli, R.; Freysz, L.; Kanfer, J.N. A rat brain cytosolic N-methyltransferase(s) activity converting phosphorylethanolamine into phosphorylcholine (1990), Biochem. Biophys. Res. Commun., 171, 758-763.
[Andriamampandry 1992] Andriamampandry, C.; Massarelli, R.; Kanfer, J.N. Properties of a partially purified phosphodimethylethanolamine methyltransferase from rat brain cytosol (1992), Biochem. J., 288, 267-272.
[Lorenzin 2001] Lorenzin, D.; Webb, C.; Summers, P.S.; Weretilnyk, E.A. Enzymes of choline synthesis in diverse plants: Variation in phospho-base N-methyltransferase activities (2001), Can. J. Bot., 79, 897-904.
[McNeil 2001] McNeil, S.D.; Nuccio, M.L.; Ziemak, M.J.; Hanson, A.D. Enhanced synthesis of choline and glycine betaine in transgenic tobacco plants that overexpress phosphoethanolamine N-methyltransferase (2001), Proc. Natl. Acad. Sci. USA, 98, 10001-10005.
[Tabuchi 2005] Tabuchi, T.; Kawaguchi, Y.; Azuma, T.; Nanmori, T.; Yasuda, T. Similar regulation patterns of choline monooxygenase, phosphoethanolamine N-methyltransferase and S-adenosyl-L-methionine synthetase in leaves of the halophyte Atriplex nummularia L (2005), Plant Cell Physiol., 46, 505-513.
[Tabuchi 2006] Tabuchi, T.; Okada, T.; Azuma, T.; Nanmori, T.; Yasuda, T. Posttranscriptional regulation by the upstream open reading frame of the phosphoethanolamine N-methyltransferase gene (2006), Biosci. Biotechnol. Biochem., 70, 2330-2334.
[Wu 2007] Wu, S.; Yu, Z.; Wang, F.; Li, W.; Ye, C.; Li, J.; Tang, J.; Ding, J.; Zhao, J.; Wang, B. Cloning, characterization, and transformation of the phosphoethanolamine N-methyltransferase gene (ZmPEAMT1) in maize (Zea mays L.) (2007), Mol. Biotechnol., 36, 102-112.
[Yuan 2015] Yuan, Y.; Qi, L.; Yu, J.; Wang, X.; Huang, L. Transcriptome-wide analysis of SAMe superfamily to novelty phosphoethanolamine N-methyltransferase copy in Lonicera japonica (2015), Int. J. Mol. Sci., 16, 521-534.
[Li 2016] Li, Q.; Xie, J.; Ma, X.; Li, D. Molecular cloning of phosphoethanolamine N-methyltransferase (PEAMT) gene and its promoter from the halophyte Suaeda liaotungensis and their response to salt stress (2016), Acta Physiol. Plant., 38, 39 .
[Hirashima 2017] Hirashima, T.; Toyoshima, M.; Moriyama, T.; Nakamura, Y.; Sato, N. Characterization of phosphoethanolamine-N-methyltransferases in green algae (2017), Biochem. Biophys. Res. Commun., 488, 141-146 .
[Krause 2018] Krause, R.; Goldring, J. Phosphoethanolamine-N-methyltransferase is a potential biomarker for the diagnosis of P. knowlesi and P. falciparum malaria (2018), PLoS ONE, 13, e0193833 .